# catabolite repression protein CreC
KEGG ortholog K24765
Symbol: CREC

## Functional classification
  KEGG Orthology (KO) > Brite Hierarchies > Protein families: signaling and cellular processes > Domain-containing proteins not elsewhere classified
  Domain-containing proteins not elsewhere classified > Other domain-containing proteins > WD40 repeat (WDR) domain-containing proteins

## Genes in model organisms
  Schizosaccharomyces pombe (fission yeast): bun62

## Cross-references
  COG: COG2319

## References
  Todd RB et al. The Aspergillus nidulans creC gene involved in carbon catabolite repression encodes a WD40 repeat protein. Mol Gen Genet 263:561-70 (2000) PMID:10852476
